Reaction: 3-oxohexanoyl-CoA [side 1] = 3-oxohexanoyl-CoA [side 2]
Mass and charge balanced. Transport between compartments.
Compounds:
- 3-oxohexanoyl-CoA (MNXM1104699; chebi:62418), C27H40N7O18P3S, charge -4, SMILES CCCC(=O)CC(=O)SCCNC(=O)CCNC(=O)[C@H](O)C(C)(C)COP(=O)([O-])OP(=O)([O-])OC[C@H]1O[C@@H](N2C=NC3=C2N=CN=C3N)[C@H](O)[C@@H]1OP(=O)([O-])[O-]

The same reaction in each source database:
- ModelSEED: 3-Oxohexanoyl-CoA [inside] = 3-Oxohexanoyl-CoA [outside]

Names: TR_met255_c_m; TR_met255_c_x

Source identifiers: ModelSEED rxn32618, ModelSEED rxn32626
MetaNetX MNXR180192
